Organism: Homo sapiens
General function: Involved in small GTPase regulator activity
Specific function: May act as an effector of RAP2A in neuronal cells
Domains: RUN (PF02759)

Associated metabolites
Guanosine triphosphate

References
PMID 14702039, PMID 15489334, PMID 17974005, PMID 9523700

Protein: RUN domain-containing protein 3A (gene RUNDC3A, UniProt Q59EK9, HMDBP08572, locus 17q21.31); also called RPIP-8, Rap2-interacting protein 8